Reaction: (6Z,9Z,12Z)-hexadecatrienoate (C16:3) + Galactosylglycerol + (5Z,8Z,11Z,14Z,17Z)-eicosapentaenoate = 1,2-Diacyl-3-O-galactosyl-sn-glycerol(20:5(5Z,8Z,11Z,14Z,17Z)/16:3(6Z,9Z,12Z)) + 2 H2O
Not balanced or not checked.
Compounds:
- (6Z,9Z,12Z)-hexadecatrienoate (C16:3) (MNXM1093122; biggM:hd6912ea)
- Galactosylglycerol (MNXM1102734; biggM:ggl)
- (5Z,8Z,11Z,14Z,17Z)-eicosapentaenoate (MNXM727959; chebi:58562), C20H29O2, charge -1, SMILES CC/C=C\C/C=C\C/C=C\C/C=C\C/C=C\CCCC(=O)[O-]
- 1,2-Diacyl-3-O-galactosyl-sn-glycerol(20:5(5Z,8Z,11Z,14Z,17Z)/16:3(6Z,9Z,12Z)) (MNXM1093380; biggM:mgdg205n3163n4)
- H2O (WATER; mnx:WATER), H2O, charge 0, SMILES [H]O[H]

The same reaction in each source database:
- BiGG: Galactosylglycerol C9H18O8 + 2 H+ + Timnodonic acid C20:5, n-3 + (6Z,9Z,12Z)-hexadecatrienoate (C16:3) = 2 H2O H2O + 1,2-Diacyl-3-O-galactosyl-sn-glycerol(20:5(5Z,8Z,11Z,14Z,17Z)/16:3(6Z,9Z,12Z))

Names: Galactolipid acylhydrolase (MGDG)(20:5(5Z,8Z,11Z,14Z,17Z)/16:3(6Z,9Z,12Z))

Source identifiers: BiGG MGDGH_EPA_HDTE_h
MetaNetX MNXR159637
